TNF‐A induces up‐regulation of MicroRNA‐27a via the P38 signalling pathway, which inhibits intervertebral disc degeneration by targeting FSTL1
TNF‐α induces up‐regulation of MicroRNA‐27a via the P38 signalling pathway, which inhibits intervertebral disc degeneration by targeting FSTL1. Jie Shi, et al. J Cell Mol Med. 2021 Aug;25(15):7146-7156. PMC8335690, F6

Both FSTL1 and TNF‐α can mediate IDD model in vitro. FSTL1 and TNF‐α promote each other and form a positive feedback loop to further progress IDD. While TNF‐α causes apoptosis, an inflammatory response and matrix degradation, it also up‐regulates miR27a expression, which can inhibit all three activities by targeting FSTL1

Automatic matches of the figure's words to Homo sapiens gene names (unchecked): MIR27A, CRK, MAPK14, MAPK1, AIMP2, GRAP2, AHSA1, POLDIP2, MAPK11, MAPK12, MAPK13, FSTL1, TNF
